Pathway: L-methionine biosynthesis via salvage pathway
Organism: Sclerotinia sclerotiorum (strain ATCC 18683 / 1980 / Ss-1) (White mold) (Whetzelinia sclerotiorum)

Class: Amino-acid biosynthesis

Sub-pathway: S-methyl-5-thio-alpha-D-ribose 1-phosphate from S-methyl-5'-thioadenosine (phosphorylase route)
Step 1 of 1: S-methyl-5'-thioadenosine phosphorylase, gene SS1G_02233, UniProt A7EAA1, EC 2.4.2.28
  S-methyl-5'-thioadenosine + phosphate => 5-(methylsulfanyl)-alpha-D-ribose 1-phosphate + adenine [RHEA:11852]
  Location: Cytoplasm. Nucleus
  Function: Catalyzes the phosphorolytic cleavage of S-methyl-5'-thioadenosine (MTA) to adenine and 5-methylthioribose1-phosphate. Involved in the breakdown of MTA, a major by-product of polyamine biosynthesis. Responsible for the first step in the methionine salvage pathway after MTA has been generated from S-adenosylmethionine. Has broad substrate specificity with 6-aminopurine nucleosides as preferred substrates.
  Evidence for the pathway: by sequence model

Sub-pathway: L-methionine from S-methyl-5-thio-alpha-D-ribose 1-phosphate
Step 1 of 6: Methylthioribose-1-phosphate isomerase, gene mri1, UniProt A7EGZ3, EC 5.3.1.23
  5-(methylsulfanyl)-alpha-D-ribose 1-phosphate = 5-(methylsulfanyl)-D-ribulose 1-phosphate [RHEA:19989]
  Location: Cytoplasm. Nucleus
  Function: Catalyzes the interconversion of methylthioribose-1-phosphate (MTR-1-P) into methylthioribulose-1-phosphate (MTRu-1-P).
  Evidence for the pathway: by sequence model
Step 2 of 6: Methylthioribulose-1-phosphate dehydratase, gene mde1, UniProt A7EH92, EC 4.2.1.109
  5-(methylsulfanyl)-D-ribulose 1-phosphate = 5-methylsulfanyl-2,3-dioxopentyl phosphate + H2O [RHEA:15549]
  Cofactors: Zn(2+)
  Location: Cytoplasm
  Function: Catalyzes the dehydration of methylthioribulose-1-phosphate (MTRu-1-P) into 2,3-diketo-5-methylthiopentyl-1-phosphate (DK-MTP-1-P).
  Evidence for the pathway: by sequence model
Step 3 of 6: Enolase-phosphatase E1, gene utr4, UniProt A7E3Z4, EC 3.1.3.77
  5-methylsulfanyl-2,3-dioxopentyl phosphate + H2O = 1,2-dihydroxy-5-(methylsulfanyl)pent-1-en-3-one + phosphate [RHEA:21700]
  Cofactors: Mg(2+)
  Location: Cytoplasm. Nucleus
  Evidence for the pathway: by sequence model
Step 4 of 6: Enolase-phosphatase E1, gene utr4, UniProt A7E3Z4, EC 3.1.3.77
  5-methylsulfanyl-2,3-dioxopentyl phosphate + H2O = 1,2-dihydroxy-5-(methylsulfanyl)pent-1-en-3-one + phosphate [RHEA:21700]
  Cofactors: Mg(2+)
  Location: Cytoplasm. Nucleus
  Function: Bifunctional enzyme that catalyzes the enolization of 2,3-diketo-5-methylthiopentyl-1-phosphate (DK-MTP-1-P) into the intermediate 2-hydroxy-3-keto-5-methylthiopentenyl-1-phosphate (HK-MTPenyl-1-P), which is then dephosphorylated to form the acireductone 1,2-dihydroxy-3-keto-5-methylthiopentene (DHK-MTPene).
  Evidence for the pathway: by sequence model
Step 5 of 6: Acireductone dioxygenase, gene adi1, UniProt A7E4S9, EC 1.13.11.54, 1.13.11.53
  1,2-dihydroxy-5-(methylsulfanyl)pent-1-en-3-one + O2 = 4-methylsulfanyl-2-oxobutanoate + formate + 2 H(+) [RHEA:24504]
  1,2-dihydroxy-5-(methylsulfanyl)pent-1-en-3-one + O2 = 3-(methylsulfanyl)propanoate + CO + formate + 2 H(+) [RHEA:14161]
  Cofactors: Fe(2+), Ni(2+)
  Location: Cytoplasm. Nucleus
  Evidence for the pathway: by sequence model
